ZNF251 (Homo sapiens): relations recorded in Comparative Toxicogenomics Database

ZNF251 is affected by N(alpha)-methyl-L-tryptophan [PMID 31054353]; Zinc deficiency [PMID 18593933]; aristolochic acid A [PMID 33212167]; doxorubicin [PMID 29803840]; folic acid [PMID 21867686]; gold molecular entity [PMID 34973136]; leflunomide [PMID 28988120]; nickel atom [PMID 24768652, 25583101]; sunitinib [PMID 31533062]; urethane [PMID 28818685]; valproic acid [PMID 29154799].